Pathway figure: Historical origin and molecular derivation of Killer Peptide (KP)
Paper: Killer Peptide: an antibody-derived self-assembling peptide bridging antimicrobial and host-defense mechanisms. Miguel Fernandez de Ullivarri, et al. FEMS Microbiol Rev. 2026;50(NA). PMC13285874, F1

Caption: Historical origin and molecular derivation of Killer Peptide (KP). (a) Representation of the killer antibody (KAb) as an immunological mimotope of a killer toxin (KT) by their binding capacity to the KT-neutralizing antibody and the KT receptor; (b) schematic overview of the experimental pathway leading to KP discovery. Studies on yeast killer toxins enabled generation of anti-idiotypic antibodies mimicking killer toxin epitopes, from which recombinant antibody fragments were developed. Sequence analysis and peptide mapping ultimately led to the identification of the decapeptide KP (AKVTMTCSAS)
